Organism: Escherichia coli
Category: Metabolite Pathway / Metabolic

Summary
The pathway can start in various spots. First step in this case starts with NADH interacting with a menaquinone oxidoreductase resulting in the release of a NADH and a hydrogen Ion, at the same time in the inner membrane a menaquinone interacts with 2 electrons and 2 hydrogen ions thus releasing a menaquinol. This allows for 4 hydrogen ions to be transferred from the cytosol to the periplasmic space. The menaquinol then interacts with a dimethyl sulfoxide reductase resulting in the release of 2 hydrogen ion and 2 electrons. At the same time dimethyl sulfoxide and 2 hydrogen ions interact with the enzyme resulting in the release of a dimethyl sulfide and a water molecule, this reaction happening in the periplasmic space. The second set of reactions starts with a hydrogen interacting with a menaquinone oxidoreductase resulting in the release of two electrons being released into the inner membrane which then react with with 2 hydrogen ion and a menaquinone to produce a menaquinol. This menaquinol then reacts with a trimethylamine N-oxide reductase following the same steps as mentioned before. The third set of reactions starts with with formate interacting with a formate dehydrogenase-O resulting in a release of carbon dioxide and a hydrogen ion, this releases 2 electrons that interact with a menaquinone and two hydrogen ions. This releases a menaquinol which then reacts with a trimethylamine N-oxide reductase following the same steps as mentioned before

Reactions and transport
1. NADH [Cytosol] + 4 Hydrogen Ion [Cytosol] + 2 Hydrogen Ion [Cytosol] + menaquinone-8 [Inner Membrane] => NAD [Cytosol] + Hydrogen Ion [Cytosol] + Menaquinol 8 [Inner Membrane] + Electron [Cytosol] + 4 Hydrogen Ion [Cytosol]; catalysed by NADH:quinone oxidoreductase I (nuoA, nuoF, nuoL, nuoE, nuoN, nuoK, nuoI, nuoM, nuoG, nuoC, nuoB, nuoH, nuoJ) in Inner Membrane; EC 1.6.99.5
2. Menaquinol 8 [Inner Membrane] + Dimethyl sulfoxide [Periplasmic Space] + 2 Hydrogen Ion [Periplasmic Space] + 2 Electron [Inner Membrane] => menaquinone-8 [Inner Membrane] + Dimethylsulfide [Periplasmic Space] + Water [Periplasmic Space] + 2 Hydrogen Ion [Periplasmic Space]; catalysed by dimethyl sulfoxide reductase (dmsA, dmsB, dmsC) in Inner Membrane; EC 1.8.5.3
3. Hydrogen Ion [Periplasmic Space] + Electron [Inner Membrane] + 2 Hydrogen Ion [Cytosol] + menaquinone-8 [Inner Membrane] => Menaquinol 8 [Inner Membrane] + Hydrogen Ion [Periplasmic Space]; catalysed by hydrogenase 1, oxygen tolerant hydrogenase (hyaB, hyaC, hyaA) in Inner Membrane; EC 1.12.99.6
4. Formic acid [Periplasmic Space] + menaquinone-8 [Inner Membrane] + Electron [Inner Membrane] + Hydrogen Ion [Cytosol] => Carbon dioxide [Periplasmic Space] + Hydrogen Ion [Periplasmic Space] + Menaquinol 8 [Inner Membrane]; catalysed by formate dehydrogenase-O (fdoI, fdoG, fdoH) in Inner Membrane; EC 1.2.1.2

Proteins
Hydrogenase-1 small chain (hyaA, P69739); Hydrogenase-1 large chain (hyaB, P0ACD8); Formate dehydrogenase, cytochrome b556(fdo) subunit (fdoI, P0AEL0); Anaerobic dimethyl sulfoxide reductase chain B (dmsB, P18776); Anaerobic dimethyl sulfoxide reductase chain A (dmsA, P18775); NADH-quinone oxidoreductase subunit B (nuoB, P0AFC7); NADH-quinone oxidoreductase subunit A (nuoA, P0AFC3); NADH-quinone oxidoreductase subunit K (nuoK, P0AFE4); NADH-quinone oxidoreductase subunit J (nuoJ, P0AFE0); NADH-quinone oxidoreductase subunit I (nuoI, P0AFD6); NADH-quinone oxidoreductase subunit H (nuoH, P0AFD4); NADH-quinone oxidoreductase subunit E (nuoE, P0AFD1); Formate dehydrogenase-O iron-sulfur subunit (fdoH, P0AAJ5); NADH-quinone oxidoreductase subunit N (nuoN, P0AFF0); NADH-quinone oxidoreductase subunit M (nuoM, P0AFE8); Anaerobic dimethyl sulfoxide reductase chain C (dmsC, P18777); Probable Ni/Fe-hydrogenase 1 B-type cytochrome subunit (hyaC, P0AAM1); NADH-quinone oxidoreductase subunit F (nuoF, P31979); Formate dehydrogenase-O major subunit (fdoG, P32176); NADH-quinone oxidoreductase subunit L (nuoL, P33607); NADH-quinone oxidoreductase subunit G (nuoG, P33602); NADH-quinone oxidoreductase subunit C/D (nuoC, P33599)

Metabolites
Carbon dioxide; Dimethyl sulfoxide; Dimethylsulfide; Electron; Formic acid; Hydrogen Ion; Menaquinol 8; NAD; NADH; Water; menaquinone-8

References
PMID 8522521, PMID 2168848, PMID 2989249, PMID 2544558, PMID 11884747, PMID 18930017, PMID 9063459, PMID 12923080, PMID 2204318, PMID 7690854, PMID 9205837, PMID 9278503, PMID 8366049, PMID 8157582

Pathway: Dimethyl Sulfoxide Electron Transfer (SMP0001906, PW001892)